CYP17A1 Inhibitors in Castration-Resistant Prostate Cancer
CYP17A1 Inhibitors in Castration-Resistant Prostate Cancer. Lissette Gomez, et al. Steroids. ;0:80-87. PMC4323677, Figure 2

Key steps for the synthesis of steroids and adrenal androgens are shown along with the enzymes inhibited by drugs used for treatment of CRPC including ketoconazole (Keto) and CYP17A1 inhibitors: Abiraterone acetate (AA), Orteronel (Ort), Galetertone (Gal), VT464, and CFG920. CYP17A1 catalyzes the conversion of pregnenolone to 17α-pregnenolone and progesterone to 17α-hydroxyprogesterone through its 17α-hydroxylase activity pulling steroids down the pathway for androgen synthesis. In addition, CYP17A1 catalyzes the final steps in androgen synthesis through its C17,20-lyase activity, converting 17α-hydroxypregnenolone to dehydroepiandrosterone (DHEA) and 17α -hydroxyprogestrone to androstenedione. The enzyme 3β-Hydroxysteroid Dehydrogenase (3β-HSD) is also important in androgen production as it catalyzes the conversion of DHEA to androstenedione.

Text mining of the figure suggests these Homo sapiens genes: CYP17A1
